References for The Neurotransmitter Receptor, Cys loop, Ligand-gated Ion Channel (LIC) Family (TC 1.A.9) (part 2 of 3)
============================================================

Hénault, C.M. and J.E. Baenziger. (2016). Functional characterization of two prokaryotic pentameric ligand-gated ion channel chimeras - role of the GLIC transmembrane domain in proton sensing. Biochim. Biophys. Acta. [Epub: Ahead of Print]
Hénault, C.M., C. Govaerts, R. Spurny, M. Brams, A. Estrada-Mondragon, J. Lynch, D. Bertrand, E. Pardon, G.L. Evans, K. Woods, B.W. Elberson, L.G. Cuello, G. Brannigan, H. Nury, J. Steyaert, J.E. Baenziger, and C. Ulens. (2019). A lipid site shapes the agonist response of a pentameric ligand-gated ion channel. Nat Chem Biol. [Epub: Ahead of Print]
Henderson, B.J., S. Grant, B.W. Chu, R. Shahoei, S.M. Huard, S.S.M. Saladi, E. Tajkhorshid, D.A. Dougherty, and H.A. Lester. (2019). Menthol Stereoisomers Exhibit Different Effects on α4β2 nAChR Upregulation and Dopamine Neuron. Spontaneous Firing. eNeuro 5:.
Herb, A., W. Wisden, H. Lüddens, G. Puia, S. Vicini, and P.H. Seeburg. (1992). The third γ subunit of the gamma-aminobutyric acid type A receptor family. Proc. Natl. Acad. Sci. U.S.A. 89: 1433-1437.
Hernandez, C.C., W. Kong, N. Hu, Y. Zhang, W. Shen, L. Jackson, X. Liu, Y. Jiang, and R.L. Macdonald. (2017). Altered Channel Conductance States and Gating of GABAA Receptors by a Pore Mutation Linked to Dravet Syndrome. eNeuro 4:.
Hernandez, C.C., W. XiangWei, N. Hu, D. Shen, W. Shen, A.H. Lagrange, Y. Zhang, L. Dai, C. Ding, Z. Sun, J. Hu, H. Zhu, Y. Jiang, and R.L. Macdonald. (2019). Altered inhibitory synapses in de novo GABRA5 and GABRA1 mutations associated with early onset epileptic encephalopathies. Brain 142: 1938-1954.
Heusser, S.A., &.#.2.1.4.;. Yoluk, G. Klement, E.A. Riederer, E. Lindahl, and R.J. Howard. (2016). Functional characterization of neurotransmitter activation and modulation in a nematode model ligand-gated ion channel. J Neurochem. [Epub: Ahead of Print]
Heusser, S.A., M. Lycksell, X. Wang, S.E. McComas, R.J. Howard, and E. Lindahl. (2018). Allosteric potentiation of a ligand-gated ion channel is mediated by access to a deep membrane-facing cavity. Proc. Natl. Acad. Sci. USA 115: 10672-10677.
Hibbs, R.E. and E. Gouaux. (2011). Principles of activation and permeation in an anion-selective Cys-loop receptor. Nature 474: 54-60.
Hilf, R.J., and R. Dutzler. (2008). X-ray structure of a prokaryotic pentameric ligand-gated ion channel. Nature 452: 375-379.
Hilf, R.J., C. Bertozzi, I. Zimmermann, A. Reiter, D. Trauner, and R. Dutzler. (2010). Structural basis of open channel block in a prokaryotic pentameric ligand-gated ion channel. Nat Struct Mol Biol 17: 1330-1336.
Holden-Dye, L., M. Joyner, V. O'Connor, and R.J. Walker. (2013). Nicotinic acetylcholine receptors: a comparison of the nAChRs of Caenorhabditis elegans and parasitic nematodes. Parasitol Int 62: 606-615.
Howard, R.J. (2021). Elephants in the Dark: Insights and Incongruities in Pentameric Ligand-gated Ion Channel Models. J. Mol. Biol. 433: 167128.
Howard, R.J., S. Murail, K.E. Ondricek, P.J. Corringer, E. Lindahl, J.R. Trudell, and R.A. Harris. (2011). Structural basis for alcohol modulation of a pentameric ligand-gated ion channel. Proc. Natl. Acad. Sci. USA 108: 12149-12154.
Hu, H., &.#.1.9.3.;. Nemecz, C. Van Renterghem, Z. Fourati, L. Sauguet, P.J. Corringer, and M. Delarue. (2018). Crystal structures of a pentameric ion channel gated by alkaline pH show a widely open pore and identify a cavity for modulation. Proc. Natl. Acad. Sci. USA. [Epub: Ahead of Print]
Hu, H., K. Ataka, A. Menny, Z. Fourati, L. Sauguet, P.J. Corringer, P. Koehl, J. Heberle, and M. Delarue. (2018). Electrostatics, proton sensor, and networks governing the gating transition in GLIC, a proton-gated pentameric ion channel. Proc. Natl. Acad. Sci. USA 115: E12172-E12181.
Huang X., Chen H., Michelsen K., Schneider S. and Shaffer PL. (2015). Crystal structure of human glycine receptor-alpha3 bound to antagonist strychnine. Nature. 526(7572):277-80.
Huang Y., Wang JJ. and Yung WH. (2013). Coupling between GABA-A receptor and chloride transporter underlies ionic plasticity in cerebellar Purkinje neurons. Cerebellum. 12(3):328-30.
Huang, C., C. Xiong, and K. Kornfeld. (2004). Measurements of age-related changes of physiological processes that predict lifespan of Caenorhabditis elegans. Proc. Natl. Acad. Sci. USA 101: 8084-8089.
Huang, Q.T., C.W. Sheng, J. Jiang, T. Tang, Z.Q. Jia, Z.J. Han, and C.Q. Zhao. (2018). Interaction of insecticides with heteromeric GABA-gated chloride channels from zebrafish Danio rerio (Hamilton). J Hazard Mater 366: 643-650. [Epub: Ahead of Print]
Hussein, R.A., M. Ahmed, H. Sticht, H.G. Breitinger, and U. Breitinger. (2020). Fine-Tuning of Neuron.al Ion Channels-Mapping of Residues Involved in Glucose Sensitivity of Recombinant Human Glycine Receptors. ACS Chem Neurosci 11: 3474-3483.
İlhan, S.&.#.2.1.4.;., G.S.&.#.2.1.4.;. Fincan, Y. Okçay, D.S. Koç, C.&.#.3.0.4.;. Aşkın, A.K. Kibar, &.#.3.0.4.;.M. Vural, and Y. Sarıoğlu. (2022). Enhancing effect of nicotine on electrical field stimulation elicited contractile responses in isolated rabbit bladder straight muscle; the role of cannabinoid and vanilloid receptors. Turk J Med Sci 52: 1814-1820.
Introini, B., W. Cui, X. Chu, Y. Zhang, A.C. Alves, L. Eckhardt-Strelau, S. Golusik, M. Tol, H. Vogel, S. Yuan, and M. Kudryashev. (2024). Structure of tetrameric forms of the serotonin-gated 5-HT3 receptor ion channel. EMBO. J. 43: 4451-4471.
Ion, B.F., M.M. Wells, Q. Chen, Y. Xu, and P. Tang. (2017). Ketamine Inhibition of the Pentameric Ligand-Gated Ion Channel GLIC. Biophys. J. 113: 605-612.
Iorio, M.T., F.D. Vogel, F. Koniuszewski, P. Scholze, S. Rehman, X. Simeone, M. Schnürch, M.D. Mihovilovic, and M. Ernst. (2020). GABA Receptor Ligands Often Interact with Binding Sites in the Transmembrane Domain and in the Extracellular Domain-Can the Promiscuity Code Be Cracked? Int J Mol Sci 21:.
Iovchev, M., A. Boutanaev, I. Ivanov, A. Wolstenholme, D. Nurminsky, and E. Semenov. (2006). Phylogenetic shadowing of a histamine-gated chloride channel involved in insect vision. Insect Biochem Mol Biol 36: 10-17.
Ivanov, I., X. Cheng, S.M. Sine, and J.A. McCammon. (2007). Barriers to ion translocation in cationic and anionic receptors from the Cys-loop family. J. Am. Chem. Soc. 129: 8217-8224.
Ivica, J., R. Lape, V. Jazbec, J. Yu, H. Zhu, E. Gouaux, M.G. Gold, and L.G. Sivilotti. (2020). The intracellular domain of homomeric glycine receptors modulates agonist efficacy. J. Biol. Chem. [Epub: Ahead of Print]
Ivica, J., R. Lape, V. Jazbec, J. Yu, H. Zhu, E. Gouaux, M.G. Gold, and L.G. Sivilotti. (2021). The intracellular domain of homomeric glycine receptors modulates agonist efficacy. J. Biol. Chem. 296: 100387. [Epub: Ahead of Print]
Janzen, D., B. Slavik, M. Zehe, C. Sotriffer, H.M. Loos, A. Buettner, and C. Villmann. (2021). Sesquiterpenes and sesquiterpenoids harbor modulatory allosteric potential and affect inhibitory GABA receptor function in vitro. J Neurochem 159: 101-115.
Jayakar SS., Zhou X., Savechenkov PY., Chiara DC., Desai R., Bruzik KS., Miller KW. and Cohen JB. (2015). Positive and Negative Allosteric Modulation of an alpha1beta3gamma2 gamma-Aminobutyric Acid Type A (GABAA) Receptor by Binding to a Site in the Transmembrane Domain at the gamma+-beta- Interface. J Biol Chem. 290(38):23432-46.
Jayakar, S.S., D.C. Chiara, X. Zhou, B. Wu, K.S. Bruzik, K.W. Miller, and J.B. Cohen. (2020). Photoaffinity labeling identifies an intersubunit steroid-binding site in heteromeric GABA type A (GABA) receptors. J. Biol. Chem. 295: 11495-11512.
Jayakar, S.S., X. Zhou, D.C. Chiara, C. Jarava-Barrera, P.Y. Savechenkov, K.S. Bruzik, M. Tortosa, K.W. Miller, and J.B. Cohen. (2019). Identifying Drugs that Bind Selectively to Intersubunit General Anesthetic Sites in the 132 GABAR Transmembrane Domain. Mol Pharmacol 95: 615-628.
Jensen, M.L., A. Schousboe, and P.K. Ahring. (2005). Charge selectivity of the Cys-loop family of ligand-gated ion channels. J Neurochem 92: 217-225.
Jiang, L., Y. Li, K. Yang, Y. Wang, J. Wang, X. Cui, J. Mao, Y. Gao, P. Yi, L. Wang, and J.Y. Liu. (2020). FRMD7 Mutations Disrupt the Interaction with GABRA2 and May Result in Infantile Nystagmus Syndrome. Invest Ophthalmol Vis Sci 61: 41.
Jiao, Y., Y. Cao, Z. Zheng, M. Liu, and X. Guo. (2019). Massive expansion and diversity of nicotinic acetylcholine receptors in lophotrochozoans. BMC Genomics 20: 937.
Johannesen, K.M., S. Iqbal, M. Guazzi, N.A. Mohammadi, E. Pérez-Palma, E. Schaefer, A. De Saint Martin, M.T. Abiwarde, A. McTague, R. Pons, A. Piton, M.A. Kurian, G. Ambegaonkar, H. Firth, A. Sanchis-Juan, M. Deprez, K. Jansen, L. De Waele, E.H. Briltra, N.E. Verbeek, M. van Kempen, W. Fazeli, P. Striano, F. Zara, G. Visser, H.M.H. Braakman, M. Haeusler, M. Elbracht, U. Vaher, T. Smol, J.R. Lemke, K. Platzer, J. Kennedy, K.M. Klein, P.Y.B. Au, K. Smyth, J. Kaplan, M. Thomas, M.K. Dewenter, A. Dinopoulos, A.J. Campbell, D. Lal, D. Lederer, V.W.Y. Liao, P.K. Ahring, R.S. Møller, and E. Gardella. (2021). Structural mapping of GABRB3 variants reveals genotype-phenotype correlations. Genet Med. [Epub: Ahead of Print]
Joseph, T.T. and J.S. Mincer. (2016). Common Internal Allosteric Network Links Anesthetic Binding Sites in a Pentameric Ligand-Gated Ion Channel. PLoS One 11: e0158795.
Jospin, M., Y.B. Qi, T.M. Stawicki, T. Boulin, K.R. Schuske, H.R. Horvitz, J.L. Bessereau, E.M. Jorgensen, and Y. Jin. (2009). A neuronal acetylcholine receptor regulates the balance of muscle excitation and inhibition in Caenorhabditis elegans. PLoS Biol 7: e1000265.
Jung, S. and R.A. Harris. (2006). Sites in TM2 and 3 are critical for alcohol-induced conformational changes in GABA receptors. J Neurochem 96: 885-892.
Kaczor, P.T., A.D. Wolska, and J.W. Mozrzymas. (2021). α Subunit Histidine 55 at the Interface between Extracellular and Transmembrane Domains Affects Preactivation and Desensitization of the GABA Receptor. ACS Chem Neurosci 12: 562-572.
Kaczor, P.T., M.A. Michałowski, and J.W. Mozrzymas. (2022). α Proline 277 Residues Regulate GABAR Gating through M2-M3 Loop Interaction in the Interface Region. ACS Chem Neurosci 13: 3044-3056.
Kaiser, J., C.G.W. Gertzen, T. Bernauer, G. Höfner, K.V. Niessen, T. Seeger, F.F. Paintner, K.T. Wanner, F. Worek, H. Thiermann, and H. Gohlke. (2023). A novel binding site in the nicotinic acetylcholine receptor for MB327 can explain its allosteric modulation relevant for organophosphorus-poisoning treatment. Toxicol Lett 373: 160-171.
Kalashnyk, O., O. Lykhmus, K. Uspenska, M. Izmailov, S. Komisarenko, and M. Skok. (2020). Mitochondrial α7 nicotinic acetylcholine receptors are displaced from complexes with VDAC1 to form complexes with Bax upon apoptosis induction. Int J Biochem. Cell Biol. 129: 105879. [Epub: Ahead of Print]
Kan, A.S.H., A.S. Kusay, N.A. Mohammadi, S.X.N. Lin, V.W.Y. Liao, G. Lesca, S. Souci, M. Milh, P. Christophersen, M. Chebib, R.S. Møller, N.L. Absalom, A.A. Jensen, and P.K. Ahring. (2024). Understanding paralogous epilepsy-associated GABA receptor variants: Clinical implications, mechanisms, and potential pitfalls. Proc. Natl. Acad. Sci. USA 121: e2413011121.
Karim, N., I. Khan, A. Abdelhalim, S.A. Halim, A. Khan, and A. Al-Harrasi. (2021). Stigmasterol can be new steroidal drug for neurological disorders: Evidence of the GABAergic mechanism via receptor modulation. Phytomedicine 90: 153646.
Kelley, S.P., J.I. Dunlop, E.F. Kirkness, J.J. Lambert, and J.A. Peters. (2003). A cytoplasmic region determines single-channel conductance in 5-HT3 receptors. Nature 424: 321-324.
Keramidas A. and Lynch JW. (2013). An outline of desensitization in pentameric ligand-gated ion channel receptors. Cell Mol Life Sci. 70(7):1241-53.
Khiroug, S.S., P.C. Harkness, P.W. Lamb, S.N. Sudweeks, L. Khiroug, N.S. Millar, and J.L. Yakel. (2002). Rat nicotinic ACh receptor alpha7 and beta2 subunits co-assemble to form functional heteromeric nicotinic receptor channels. J. Physiol. 540: 425-434.
Kim, E.Y., N. Schrader, B. Smolinsky, C. Bedet, C. Vannier, G. Schwarz, and H. Schindelin. (2006). Deciphering the structural framework of glycine receptor anchoring by gephyrin. EMBO. J. 25: 1385-1395.
Kim, J.J., A. Gharpure, J. Teng, Y. Zhuang, R.J. Howard, S. Zhu, C.M. Noviello, R.M. Walsh, Jr, E. Lindahl, and R.E. Hibbs. (2020). Shared structural mechanisms of general anaesthetics and benzodiazepines. Nature 585: 303-308.
Kim, M.K., K.T. Min, and B.N. Koo. (2009). Amino acid residues involved in agonist binding and its linking to channel gating, proximal to transmembrane domain of 5-HT3A receptor for halothane modulation. Korean J Anesthesiol 56: 66-73.
Kinde, M.N., W. Bu, Q. Chen, Y. Xu, R.G. Eckenhoff, and P. Tang. (2016). Common Anesthetic-binding Site for Inhibition of Pentameric Ligand-gated Ion Channels. Anesthesiology 124: 664-673.
Klesse, G., S.J. Tucker, and M.S.P. Sansom. (2020). Electric Field Induced Wetting of a Hydrophobic Gate in a Model Nanopore Based on the 5-HT Receptor Channel. ACS Nano. [Epub: Ahead of Print]
Kodera, H., C. Ohba, M. Kato, T. Maeda, K. Araki, D. Tajima, M. Matsuo, N. Hino-Fukuyo, K. Kohashi, A. Ishiyama, S. Takeshita, H. Motoi, T. Kitamura, A. Kikuchi, Y. Tsurusaki, M. Nakashima, N. Miyake, M. Sasaki, S. Kure, K. Haginoya, H. Saitsu, and N. Matsumoto. (2016). De novo GABRA1 mutations in Ohtahara and West syndromes. Epilepsia 57: 566-573.
Kono, M., F. Ozoe, M. Asahi, and Y. Ozoe. (2022). State-dependent inhibition of GABA receptor channels by the ectoparasiticide fluralaner. Pestic Biochem Physiol 181: 105008.
Korte, M. (2019). Neuron.al function of Alzheimer''s protein. Science 363: 123-124.
Kudelska, M.M., L. Holden-Dye, V. O''Connor, and D.A. Doyle. (2017). Concentration-dependent effects of acute and chronic neonicotinoid exposure on the behaviour and development of the nematode Caenorhabditis elegans. Pest Manag Sci 73: 1345-1351.
Kudryashev, M., D. Castaño-Díez, C. Deluz, G. Hassaine, L. Grasso, A. Graf-Meyer, H. Vogel, and H. Stahlberg. (2016). The Structure of the Mouse Serotonin 5-HT3 Receptor in Lipid Vesicles. Structure 24: 165-170.
Kudryavtsev, D., A. Isaeva, D. Barkova, E. Spirova, R. Mukhutdinova, I. Kasheverov, and V. Tsetlin. (2021). Point Mutations of Nicotinic Receptor α1 Subunit Reveal New Molecular Features of G153S Slow-Channel Myasthenia. Molecules 26:.
Kudryavtsev, D., I. Shelukhina, C. Vulfius, T. Makarieva, V. Stonik, M. Zhmak, I. Ivanov, I. Kasheverov, Y. Utkin, and V. Tsetlin. (2015). Natural compounds interacting with nicotinic acetylcholine receptors: from low-molecular weight ones to peptides and proteins. Toxins (Basel) 7: 1683-1701.
Kumar, M., M. Kumar, J.M. Freund, and G.H. Dillon. (2017). A Single Amino Acid Residue at Transmembrane Domain 4 of the α Subunit Influences Carisoprodol Direct Gating Efficacy at GABAA Receptors. J Pharmacol Exp Ther 362: 395-404.
Kumar, P., Y. Wang, Z. Zhang, Z. Zhao, G.D. Cymes, E. Tajkhorshid, and C. Grosman. (2020). Cryo-EM structures of a lipid-sensitive pentameric ligand-gated ion channel embedded in a phosphatidylcholine-only bilayer. Proc. Natl. Acad. Sci. USA 117: 1788-1798.
Kłopotowski, K., M.A. Michałowski, M. Gos, D. Mosiądz, M.M. Czyżewska, and J.W. Mozrzymas. (2023). Mutation of valine 53 at the interface between extracellular and transmembrane domains of the β principal subunit affects the GABA receptor gating. Eur J Pharmacol 947: 175664.
Langlhofer, G. and C. Villmann. (2016). The Intracellular Loop of the Glycine Receptor: It''s not all about the Size. Front Mol Neurosci 9: 41.
Lansdell SJ., Sathyaprakash C., Doward A. and Millar NS. (2015). Activation of human 5-hydroxytryptamine type 3 receptors via an allosteric transmembrane site. Mol Pharmacol. 87(1):87-95.
Lara, C.O., C.F. Burgos, T. Silva-Grecchi, C. Muñoz-Montesino, L.G. Aguayo, J. Fuentealba, P.A. Castro, J.L. Guzmán, P.J. Corringer, G.E. Yévenes, and G. Moraga-Cid. (2019). Large Intracellular Domain-Dependent Effects of Positive Allosteric Modulators on Glycine Receptors. ACS Chem Neurosci. [Epub: Ahead of Print]
Lasala, M., J. Corradi, A. Bruzzone, M.D.C. Esandi, and C. Bouzat. (2018). A human-specific, truncated α7 nicotinic receptor subunit assembles with full-length α7 and forms functional receptors with different stoichiometries. J. Biol. Chem. [Epub: Ahead of Print]
Lee, A.G. (2021). Interfacial binding sites for cholesterol on GABA receptors and competition with neurosteroids. Biophys. J. 120: 2710-2722.
Lee, B.H., S.H. Hwang, S.H. Choi, T.J. Shin, J. Kang, S.M. Lee, and S.Y. Nah. (2011). Resveratrol enhances 5-hydroxytryptamine type 3A receptor-mediated ion currents: the role of arginine 222 residue in pre-transmembrane domain I. Biol Pharm Bull 34: 523-527.
Lefebvre, S.N., A. Taly, A. Menny, K. Medjebeur, and P.J. Corringer. (2021). Mutational analysis to explore long-range allosteric couplings involved in a pentameric channel receptor pre-activation and activation. Elife 10:.
Lev, B., S. Murail, F. Poitevin, B.A. Cromer, M. Baaden, M. Delarue, and T.W. Allen. (2017). String method solution of the gating pathways for a pentameric ligand-gated ion channel. Proc. Natl. Acad. Sci. USA 114: E4158-E4167.
Li, T., H.S. Tae, J. Liang, Z. Zhang, X. Li, T. Jiang, D.J. Adams, and R. Yu. (2024). Rational Design of Potent α-Conotoxin PeIA Analogues with Non-Natural Amino Acids for the Inhibition of Human α9α10 Nicotinic Acetylcholine Receptors. Mar Drugs 22:.
Li, X., S. Guo, Y. Sun, J. Ding, C. Chen, Y. Wu, P. Li, T. Sun, and X. Wang. (2024). GABRG2 mutations in genetic epilepsy with febrile seizures plus: structure, roles, and molecular genetics. J Transl Med 22: 767.
Li, Z., K.C. Chan, J.D. Nickels, and X. Cheng. (2023). Molecular Dynamics Refinement of Open State Serotonin 5-HT Receptor Structures. J Chem Inf Model 63: 1196-1207.
Lin, B., S. Xiang, and M. Li. (2016). Residues Responsible for the Selectivity of α-Conotoxins for Ac-AChBP or nAChRs. Mar Drugs 14:.
Lin, S.X.N., P.K. Ahring, A. Keramidas, V.W.Y. Liao, R.S. Møller, M. Chebib, and N.L. Absalom. (2023). Correlations of receptor desensitization of gain-of-function GABRB3 variants with clinical severity. Brain. [Epub: Ahead of Print]
Liu, H., X. Zhang, P. Shi, J. Yuan, Q. Jia, C. Pi, T. Chen, L. Xiong, J. Chen, J. Tang, R. Yue, Z. Liu, H. Shen, Y. Zuo, Y. Wei, and L. Zhao. (2023). α7 Nicotinic acetylcholine receptor: a key receptor in the cholinergic anti-inflammatory pathway exerting an antidepressant effect. J Neuroinflammation 20: 84.
Liu, X. and W. Wang. (2023). Asymmetric gating of a human hetero-pentameric glycine receptor. Nat Commun 14: 6377.
Liu, X. and W. Wang. (2023). Asymmetric gating of a human hetero-pentameric glycine receptor. Res Sq.
Livesey, M.R., M.A. Cooper, J.J. Lambert, and J.A. Peters. (2011). Rings of charge within the extracellular vestibule influence ion permeation of the 5-HT3A receptor. J. Biol. Chem. 286: 16008-16017.
Loser, D., K. Grillberger, M.G. Hinojosa, J. Blum, Y. Haufe, T. Danker, Y. Johansson, C. Möller, A. Nicke, S.H. Bennekou, I. Gardner, C. Bauch, P. Walker, A. Forsby, G.F. Ecker, U. Kraushaar, and M. Leist. (2021). Acute effects of the imidacloprid metabolite desnitro-imidacloprid on human nACh receptors relevant for neuronal signaling. Arch Toxicol 95: 3695-3716.
Lozon, Y., A. Sultan, S.J. Lansdell, T. Prytkova, B. Sadek, K.H. Yang, F.C. Howarth, N.S. Millar, and M. Oz. (2016). Inhibition of human α7 nicotinic acetylcholine receptors by cyclic monoterpene carveol. Eur J Pharmacol 776: 44-51.
Lu, X., D. Li, Y. Wang, G. Zhang, T. Wen, Y. Lu, N. Jia, X. Wang, S. Chang, X. Zhang, J. Lin, Y.H. Chen, X. Yang, and Y. Shen. (2025). Structural insights into the activation mechanism of the human zinc-activated channel. Nat Commun 16: 442.
Luger, D., G. Poli, M. Wieder, M. Stadler, S. Ke, M. Ernst, A. Hohaus, T. Linder, T. Seidel, T. Langer, S. Khom, and S. Hering. (2015). Identification of the putative binding pocket of valerenic acid on GABAA receptors using docking studies and site-directed mutagenesis. Br J Pharmacol 172: 5403-5413.
Lummis, S.C., D.L. Beene, L.W. Lee, H.A. Lester, R.W. Broadhurst, and D.A. Dougherty. (2005). Cis-trans isomerization at a proline opens the pore of a neurotransmitter-gated ion channel. Nature 438: 248-252.
Lummis, S.C.R. and D.A. Dougherty. (2022). Expression of Mutant Glycine Receptors in Oocytes Using Canonical and Non-Canonical Amino Acids Reveals Distinct Roles of Conserved Proline Residues. Membranes (Basel) 12:.
Luu, T., P.W. Gage, and M.L. Tierney. (2006). GABA increases both the conductance and mean open time of recombinant GABAA channels co-expressed with GABARAP. J. Biol. Chem. 281: 35699-35708.
Lycksell, M., U. Rovšnik, C. Bergh, N.T. Johansen, A. Martel, L. Porcar, L. Arleth, R.J. Howard, and E. Lindahl. (2021). Probing solution structure of the pentameric ligand-gated ion channel GLIC by small-angle neutron scattering. Proc. Natl. Acad. Sci. USA 118:.
Lynagh, T. and J.W. Lynch. (2012). Molecular mechanisms of Cys-loop ion channel receptor modulation by ivermectin. Front Mol Neurosci 5: 60.
Lynagh, T., B.A. Cromer, V. Dufour, and B. Laube. (2014). Comparative pharmacology of flatworm and roundworm glutamate-gated chloride channels: Implications for potential anthelmintics. Int J Parasitol Drugs Drug Resist 4: 244-255.
Madjroh, N., E. Mellou, L. Æbelø, P.A. Davies, P.C. Söderhielm, and A.A. Jensen. (2021). Probing the molecular basis for signal transduction through the Zinc-Activated Channel (ZAC). Biochem Pharmacol 114781. [Epub: Ahead of Print]
Madjroh, N., E. Mellou, P.A. Davies, P.C. Söderhielm, and A.A. Jensen. (2021). Discovery and functional characterization of N-(thiazol-2-yl)-benzamide analogs as the first class of selective antagonists of the Zinc-Activated Channel (ZAC). Biochem Pharmacol 114782. [Epub: Ahead of Print]
Madjroh, N., E.R. Olander, C. Bundgaard, P.C. Söderhielm, and A.A. Jensen. (2018). Functional properties and mechanism of action of PPTQ, an allosteric agonist and low nanomolar positive allosteric modulator at GABAA receptors. Biochem Pharmacol 147: 153-169.
Maldifassi, M.C., R. Baur, and E. Sigel. (2016). Molecular mode of action of CGS 9895 at α1 β2 γ2 GABAA receptors. J Neurochem 138: 722-730.
Maldifassi, M.C., R. Baur, D. Pierce, A. Nourmahnad, S.A. Forman, and E. Sigel. (2016). Novel positive allosteric modulators of GABAA receptors with anesthetic activity. Sci Rep 6: 25943.
Manetti, D., C. Bellucci, S. Dei, E. Teodori, K. Varani, E. Spirova, D. Kudryavtsev, I. Shelukhina, V. Tsetlin, and M.N. Romanelli. (2016). New quinoline derivatives as nicotinic receptor modulators. Eur J Med Chem 110: 246-258.
Markus, F., C. Angelini, A. Trimouille, G. Rudolf, G. Lesca, C. Goizet, E. Lasseaux, B. Arveiler, M. van Slegtenhorst, A.S. Brooks, R. Abou Jamra, G.C. Korenke, J. Neidhardt, and M. Owczarek-Lipska. (2020). Rare variants in the GABA receptor subunit ε identified in patients with a wide spectrum of epileptic phenotypes. Mol Genet Genomic Med e1388. [Epub: Ahead of Print]
Martínez-Torres, A. and R. Miledi. (2013). A single amino acid change within the ion-channel domain of the γ-aminobutyric acid rho1 receptor accelerates desensitization and increases taurine agonism. Arch Med Res 35: 194-198.
Masiulis, S., R. Desai, T. Uchański, I. Serna Martin, D. Laverty, D. Karia, T. Malinauskas, J. Zivanov, E. Pardon, A. Kotecha, J. Steyaert, K.W. Miller, and A.R. Aricescu. (2019). GABA receptor signalling mechanisms revealed by structural pharmacology. Nature. [Epub: Ahead of Print]
Matsuda, K. (2021). Robust functional expression of insect nicotinic acetylcholine receptors provides new insights into neonicotinoid actions and new opportunities for pest and vector control. Pest Manag Sci 77: 3626-3630.
Mazzaferro, S., D.J. Msekela, E.C. Cooper, A. Maheshwari, and S.M. Sine. (2022). Genetic Variant in Nicotinic Receptor α4-Subunit Causes Sleep-Related Hyperkinetic Epilepsy via Increased Channel Opening. Int J Mol Sci 23:.
Mazzaferro, S., G. Kang, K. Natarajan, R.E. Hibbs, and S.M. Sine. (2024). Structural bases for stoichiometry-selective calcium potentiation of a neuronal nicotinic receptor. Br J Pharmacol 181: 1973-1992.
McCracken, M.L., C.M. Borghese, J.R. Trudell, and R.A. Harris. (2010). A transmembrane amino acid in the GABAA receptor β2 subunit critical for the actions of alcohols and anesthetics. J Pharmacol Exp Ther 335: 600-606.
McGrath, M., H. Hoyt, A. Pence, S.A. Forman, and D.E. Raines. (2021). Selective actions of benzodiazepines at the transmembrane anaesthetic binding sites of the GABA receptor: In vitro and in vivo studies. Br J Pharmacol 178: 4842-4858.
McGrath, M., H. Hoyt, A. Pence, S.S. Jayakar, X. Zhou, S.A. Forman, J.B. Cohen, K.W. Miller, and D.E. Raines. (2020). Competitive Antagonism of Etomidate Action by Diazepam. Anesthesiology 133: 583-594.
McGrath, M., M. Tolia, and D.E. Raines. (2020). The effects of a competitive antagonist on GABA-evoked currents in the presence of sedative-hypnotic agents. Pharmacol Rep 72: 260-266.
McKay, J.P., D.M. Raizen, A. Gottschalk, W.R. Schafer, and L. Avery. (2004). eat-2 and eat-18 are required for nicotinic neurotransmission in the Caenorhabditis elegans pharynx. Genetics 166: 161-169.
McKinnon, N.K., D.C. Reeves, and M.H. Akabas. (2011). 5-HT3 receptor ion size selectivity is a property of the transmembrane channel, not the cytoplasmic vestibule portals. J Gen Physiol 138: 453-466.
Menard, C., H.R. Horvitz, and S. Cannon. (2005). Chimeric mutations in the M2 segment of the 5-hydroxytryptamine-gated chloride channel MOD-1 define a minimal determinant of anion/cation permeability. J. Biol. Chem. 280: 27502-27507.
Mesoy, S., J. Jeffreys, and S.C.R. Lummis. (2019). Characterization of Residues in the 5-HT Receptor M4 Region That Contribute to Function. ACS Chem Neurosci. [Epub: Ahead of Print]
Mesoy, S.M. and S.C.R. Lummis. (2020). M4, the Outermost Helix, is Extensively Involved in Opening of the α4β2 nACh Receptor. ACS Chem Neurosci. [Epub: Ahead of Print]
Michaeli, A., I. Lerner, M. Zatsepin, S. Mezan, and A.V. Kilshtain. (2020). Discovery of novel GABAAR allosteric modulators through reinforcement learning. Curr Pharm Des. [Epub: Ahead of Print]
Milenkovic, I., A. Zimprich, M. Gencik, K. Platho-Elwischger, and S. Seidel. (2018). A novel nonsense autosomal dominant mutation in the GLRA1 gene causing hyperekplexia. J Neural Transm (Vienna) 125: 1877-1883.
Miller, D.R., H. Khoshbouei, S. Garai, L.N. Cantwell, C. Stokes, G. Thakur, and R.L. Papke. (2020). Allosterically Potentiated 7 Nicotinic Acetylcholine Receptors: Reduced Calcium Permeability and Current-Independent Control of Intracellular Calcium. Mol Pharmacol 98: 695-709.
Mineur, Y.S., A. Abizaid, Y. Rao, R. Salas, R.J. DiLeone, D. Gündisch, S. Diano, M. De Biasi, T.L. Horvath, X.B. Gao, and M.R. Picciotto. (2011). Nicotine decreases food intake through activation of POMC neurons. Science 332: 1330-1332.
Mitchell K.E., T. Iwamoto, J. Tomich, L.C. Freeman. (2000). A synthetic peptide based on a glycine-gated chloride channel induces a novel chloride conductance in isolated epithelial cells. Biochim. Biophys. Acta. 1466: 47-60.
Miyazawa, A. Y. Fujiyoshi, and N. Unwin. (2003). Structure and gating mechanism of the acetylcholine receptor pore. Nature 423: 949-955.
Mocatta, J., S.M. Mesoy, D.A. Dougherty, and S.C.R. Lummis. (2022). 5-HT Receptor MX Helix Contributes to Receptor Function. ACS Chem Neurosci 13: 2338-2345.
Moraga-Cid, G., L. Sauguet, C. Huon, L. Malherbe, C. Girard-Blanc, S. Petres, S. Murail, A. Taly, M. Baaden, M. Delarue, and P.J. Corringer. (2015). Allosteric and hyperekplexic mutant phenotypes investigated on an α1 glycine receptor transmembrane structure. Proc. Natl. Acad. Sci. USA 112: 2865-2870.
Morales-Perez, C.L., C.M. Noviello, and R.E. Hibbs. (2016). X-ray structure of the human α4β2 nicotinic receptor. Nature 538: 411-415.
Moroni, M., J.O. Meyer, C. Lahmann, and L.G. Sivilotti. (2011). In glycine and GABA(A) channels, different subunits contribute asymmetrically to channel conductance via residues in the extracellular domain. J. Biol. Chem. 286: 13414-13422.
Mukherjee, A. (2015). [Computational analysis of a cys-loop ligand gated ion channel from the green alga Chlamydomonas reinhardtii]. Mol Biol (Mosk) 49: 832-845.
Musto, E., V.W.Y. Liao, K.M. Johannesen, C.D. Fenger, D. Lederer, K. Kothur, K. Fisk, B. Bennetts, P. Vrielynck, D. Delaby, B. Ceulemans, S. Weckhuysen, P. Sparber, A. Bouman, S. Ardern-Holmes, C. Troedson, D.I. Battaglia, H. Goel, T. Feyma, S. Bakhtiari, L. Tjoa, M. Boxill, N. Demina, O. Shchagina, E. Dadali, M. Kruer, G. Cantalupo, I. Contaldo, T. Polster, B. Isidor, S.M. Bova, W. Fazeli, L. Wouters, M.J. Miranda, F. Darra, E. Pede, D. Le Duc, R.A. Jamra, S. Küry, J. Proietti, N. McSweeney, E. Brokamp, P.I. Andrews, M. Gouray Garcia, M. Chebib, R.S. Møller, P.K. Ahring, and E. Gardella. (2023). GABRA1-related disorders: from genetic to functional pathways. Ann Neurol. [Epub: Ahead of Print]
Naffaa, M.M. and A. Samad. (2016). The binding mode of picrotoxinin in GABAA-ρ receptors: Insight into the subunit''s selectivity in the transmembrane domain. Comput Biol Chem 64: 202-209. [Epub: Ahead of Print]
Najjar, D., A. Chikhaoui, S. Zarrouk, S. Azouz, W. Kamoun, N. Nassib, S. Bouchoucha, and H. Yacoub-Youssef. (2022). Combining Gene Mutation with Expression of Candidate Genes to Improve Diagnosis of Escobar Syndrome. Genes (Basel) 13:.
Nakamura, Y., M. Kondo, Y. Koyama, and S. Shimada. (2019). SR 57227A is a partial agonist/partial antagonist of 5-HT receptor and inhibits subsequent 5-HT- or SR 57227A-induced 5-HT receptor current. Biochem. Biophys. Res. Commun. 508: 590-596.
Nakao, T. and S. Banba. (2020). Important amino acids for function of the insect Rdl GABA receptor. Pest Manag Sci. [Epub: Ahead of Print]
Nakata, Y., T. Fuse, K. Yamato, M. Asahi, K. Nakahira, F. Ozoe, and Y. Ozoe. (2017). A Single Amino Acid Substitution in the Third Transmembrane Region Has Opposite Impacts on the Selectivity of the Parasiticides Fluralaner and Ivermectin for Ligand-Gated Chloride Channels. Mol Pharmacol 92: 546-555.
Nemecz, &.#.1.9.3.;., H. Hu, Z. Fourati, C. Van Renterghem, M. Delarue, and P.J. Corringer. (2017). Full mutational mapping of titratable residues helps to identify proton-sensors involved in the control of channel gating in the Gloeobacter violaceus pentameric ligand-gated ion channel. PLoS Biol 15: e2004470. [Epub: Ahead of Print]
Newcombe, J., A. Chatzidaki, T.D. Sheppard, M. Topf, and N.S. Millar. (2017). Diversity of nicotinic acetylcholine receptor positive allosteric modulators revealed by mutagenesis and a revised structural model. Mol Pharmacol. [Epub: Ahead of Print]
Nguyen, V.T., A. Ndoye, and S.A. Grando. (2000). Novel human alpha9 acetylcholine receptor regulating keratinocyte adhesion is targeted by Pemphigus vulgaris autoimmunity. Am J Pathol 157: 1377-1391.
Nielsen, B.E., I. Bermudez, and C. Bouzat. (2019). Flavonoids as positive allosteric modulators of α7 nicotinic receptors. Neuropharmacology 107794. [Epub: Ahead of Print]
Nielsen, B.E., S. Stabile, C. Vitale, and C. Bouzat. (2020). Design, Synthesis, and Functional Evaluation of a Novel Series of Phosphonate-Functionalized 1,2,3-Triazoles as Positive Allosteric Modulators of α7 Nicotinic Acetylcholine Receptors. ACS Chem Neurosci 11: 2688-2704.
Niturad, C.E., D. Lev, V.M. Kalscheuer, A. Charzewska, J. Schubert, T. Lerman-Sagie, H.Y. Kroes, R. Oegema, M. Traverso, N. Specchio, M. Lassota, J. Chelly, O. Bennett-Back, N. Carmi, T. Koffler-Brill, M. Iacomino, M. Trivisano, G. Capovilla, P. Striano, M. Nawara, S. Rzonca, U. Fischer, M. Bienek, C. Jensen, H. Hu, H. Thiele, J. Altmüller, R. Krause, P. May, F. Becker, , R. Balling, S. Biskup, S.A. Haas, P. Nürnberg, K.L.I. van Gassen, H. Lerche, F. Zara, S. Maljevic, and E. Leshinsky-Silver. (2017). Rare GABRA3 variants are associated with epileptic seizures, encephalopathy and dysmorphic features. Brain 140: 2879-2894.
Norleans, J., J. Wang, A. Kuryatov, A. Leffler, C. Doebelin, T.M. Kamenecka, and J. Lindstrom. (2019). Discovery of an intrasubunit nicotinic acetylcholine receptor binding site for the positive allosteric modulator Br-PBTC. J. Biol. Chem. [Epub: Ahead of Print]
Nury, H., C. Van Renterghem, Y. Weng, A. Tran, M. Baaden, V. Dufresne, J.P. Changeux, J.M. Sonner, M. Delarue, and P.J. Corringer. (2011). X-ray structures of general anaesthetics bound to a pentameric ligand-gated ion channel. Nature 469: 428-431.
Nury, H., F. Poitevin, C. Van Renterghem, J.P. Changeux, P.J. Corringer, M. Delarue, and M. Baaden. (2010). One-microsecond molecular dynamics simulation of channel gating in a nicotinic receptor homologue. Proc. Natl. Acad. Sci. USA 107: 6275-6280.
O''Halloran, D.M. (2022). Database of glutamate-gated chloride (GluCl) subunits across 125 nematode species: patterns of gene accretion and sequence diversification. G3 (Bethesda) 12:.
Oertel, J., C. Villmann, H. Kettenmann, F. Kirchhoff, and C.M. Becker. (2007). A novel glycine receptor beta subunit splice variant predicts an unorthodox transmembrane topology. Assembly into heteromeric receptor complexes. J. Biol. Chem. 282: 2798-2807.
Oflaz, F.E., &.#.1.9.9.;.D. Son, and A. Arslan. (2019). Oligomerization and cell surface expression of recombinant GABAA receptors tagged in the δ subunit. J Integr Neurosci 18: 341-350.
Olander, E.R., D. Janzen, C. Villmann, and A.A. Jensen. (2020). Comparison of biophysical properties of α1β2 and α3β2 GABAA receptors in whole-cell patch-clamp electrophysiological recordings. PLoS One 15: e0234080.
Olander, E.R., N. Madjroh, L. Bunch, P.C. Söderhielm, and A.A. Jensen. (2018). Delineation of the functional properties and the mechanism of action of AA29504, an allosteric agonist and positive allosteric modulator of GABA receptors. Biochem Pharmacol 150: 305-319.
Oliveira, A.S.F., D.K. Shoemark, H.R. Campello, S. Wonnacott, T. Gallagher, R.B. Sessions, and A.J. Mulholland. (2019). Identification of the Initial Steps in Signal Transduction in the α4β2 Nicotinic Receptor: Insights from Equilibrium and Nonequilibrium Simulations. Structure 27: 1171-1183.e3.
Olsen, R.W. (2015). Allosteric ligands and their binding sites define γ-aminobutyric acid (GABA) type A receptor subtypes. Adv Pharmacol 73: 167-202.
Olsen, R.W. (2018). GABA receptor: Positive and negative allosteric modulators. Neuropharmacology 136: 10-22.
Pan, Z., M. Zhao, Y. Peng, and J. Wang. (2019). Functional divergence analysis of vertebrate neuronal nicotinic acetylcholine receptor subunits. J Biomol Struct Dyn 37: 2938-2948.
Pandhare, A., E. Pirayesh, A.G. Stuebler, and M. Jansen. (2019). Triple arginines as molecular determinants for pentameric assembly of the intracellular domain of 5-HT receptors. J Gen Physiol 151: 1135-1145.
Pandya, A. and J.L. Yakel. (2011). Allosteric modulator Desformylflustrabromine relieves the inhibition of α2β2 and α4β2 nicotinic acetylcholine receptors by β-amyloid(1-42) peptide. J Mol Neurosci 45: 42-47.
Pandya, A. and J.L. Yakel. (2011). Allosteric modulators of the α4β2 subtype of neuronal nicotinic acetylcholine receptors. Biochem Pharmacol 82: 952-958.